MNXR101743: Metanesulfonate reductase NADPH2

Reaction: methanesulfonate (MNXM1485) + 4 H(+) (MNXM1) + 3 NADPH (MNXM738702) = 3 NADP(+) (MNXM5) + methanethiol (MNXM652) + 3 H2O (WATER)
Mass and charge balanced.
Compounds:
- methanesulfonate (MNXM1485; chebi:25224), CH3O3S, charge -1, SMILES [H]C([H])([H])S(=O)(=O)[O-]
- H(+) (MNXM1; mnx:PROTON), H, charge 1, SMILES [H+]
- NADPH (MNXM738702; chebi:57783), C21H26N7O17P3, charge -4, SMILES NC(=O)C1=CN([C@@H]2O[C@H](COP(=O)([O-])OP(=O)([O-])OC[C@H]3O[C@@H](N4C=NC5=C4N=CN=C5N)[C@H](OP(=O)([O-])[O-])[C@@H]3O)[C@@H](O)[C@H]2O)C=CC1
- NADP(+) (MNXM5; chebi:58349), C21H25N7O17P3, charge -3, SMILES NC(=O)C1=CC=C[N+]([C@@H]2O[C@H](COP(=O)([O-])OP(=O)([O-])OC[C@H]3O[C@@H](N4C=NC5=C4N=CN=C5N)[C@H](OP(=O)([O-])[O-])[C@@H]3O)[C@@H](O)[C@H]2O)=C1
- methanethiol (MNXM652; chebi:16007), CH4S, charge 0, SMILES [H]SC([H])([H])[H]
- H2O (WATER; mnx:WATER), H2O, charge 0, SMILES [H]O[H]
EC numbers: 1.8.2.2 (thiosulfate dehydrogenase)

The same reaction in each source database:
- BiGG MSULR (Metanesulfonate reductase NADPH2): 4 H+ + Methanesulfonate + 3 Nicotinamide adenine dinucleotide phosphate - reduced = 3 H2O H2O + 3 Nicotinamide adenine dinucleotide phosphate + Methanethiol CH4S
- ModelSEED rxn12780 (Metanesulfonate reductase (NADPH2); MSULR): 3 H2O + 3 NADP + MTTL = 3 NADPH + 4 H+ + methanesulfonate
